deltorphin II
Type: peptide

Targets:
δ receptor [Oprd1] (agonist, full agonist; pKi 8.5; mouse; PMID 8114680)
δ receptor [OPRD1] (agonist, full agonist; pKi 8.8; human; PMID 9686407)